Yilmaz2016 - Genome scale metabolic model - Caenorhabditis elegans (iCEL1273) (BioModels MODEL1604210000): Transport (part 1 of 2)
Organism: Caenorhabditis elegans
442 reactions and 15 genes.

1. Isovaleryl-CoA transport (TCM5004)
   Isovaleryl-CoA [cytosol] <-> Isovaleryl-CoA [mitochondria]
   Genes: TBD

2. gluconate transport (TCE5016)
   D-Gluconate [extracellular] <-> D-Gluconate [cytosol]
   Genes: ND

3. thiamine uptake (TCE5017)
   Thiamin [extracellular] <-> Thiamin [cytosol]
   Genes: TBD

4. Thiamin transport (TCM0107)
   Thiamin [cytosol] -> Thiamin [mitochondria]
   Genes: ND

5. thiamine transport to mitochondria (TCM5018)
   Thiamine diphosphate [cytosol] -> Thiamine diphosphate [mitochondria]
   Genes: ND

6. riboflavin transport in via proton symport (TCE5020)
   Riboflavin [extracellular] -> Riboflavin [cytosol]
   Genes: rft-1 or rft-2

7. Riboflavin transport (TCM1044)
   Riboflavin [cytosol] <-> Riboflavin [mitochondria]
   Genes: ND

8. 2-hydroxyglutarate transport (TCE5021)
   (S)-2-Hydroxyglutarate [cytosol] <-> (S)-2-Hydroxyglutarate [extracellular]
   Genes: TBD

9. sedoheptulose transport (TCE5022)
   sedoheptulose [cytosol] <-> sedoheptulose [extracellular]
   Genes: ND

10. molybdate transport (TCE5023)
   ATP [cytosol] + H2O [cytosol] + Molybdate [extracellular] -> ADP [cytosol] + H+ [cytosol] + Molybdate [cytosol] + Phosphate [cytosol]
   Genes: ND

11. beta carotene transport (TCE5024)
   beta-Carotene [cytosol] <-> beta-Carotene [extracellular]
   Genes: ND

12. transport of N-acetyl ornithine (TCE5031)
   N2-Acetyl-L-ornithine [extracellular] -> N2-Acetyl-L-ornithine [cytosol]
   Genes: ND

13. 2-Hydroxyphenylacetate transport (TCE5075)
   2-Hydroxyphenylacetate [cytosol] -> 2-Hydroxyphenylacetate [extracellular]
   Genes: ND

14. Phenethylamine transport (TCE5076)
   Phenethylamine [cytosol] -> Phenethylamine [extracellular]
   Genes: ND

15. 2-Phenylacetamide transport (TCE5077)
   2-Phenylacetamide [cytosol] -> 2-Phenylacetamide [extracellular]
   Genes: ND

16. 2-Hydroxy-3-phenylpropenoate transport (TCE5078)
   enol-Phenylpyruvate [cytosol] -> enol-Phenylpyruvate [extracellular]
   Genes: ND

17. all-trans-Nonaprenyl diphosphate transport into mitochondria (TCM5032)
   all-trans-Nonaprenyl diphosphate [cytosol] <-> all-trans-Nonaprenyl diphosphate [mitochondria]
   Genes: ND

18. propionate transport into and out of cytosol (TCE5035)
   Propionate (n-C3:0) [extracellular] <-> Propionate (n-C3:0) [cytosol]
   Genes: ND

19. propionate transfer between mitochondria and cytosol (TCM5034)
   Propionate (n-C3:0) [cytosol] <-> Propionate (n-C3:0) [mitochondria]
   Genes: ND

20. hydroxide transport (TCE5036)
   hydroxide ion [cytosol] <-> hydroxide ion [extracellular]

21. 5-Formyltetrahydrofolate and hydroxide ion transport (TCE0709)
   5-Formyltetrahydrofolate [extracellular] + hydroxide ion [cytosol] <-> 5-Formyltetrahydrofolate [cytosol] + hydroxide ion [extracellular]
   Genes: ND

22. 5,6,7,8-Tetrahydrofolate and hydroxide ion transport (TCE0621)
   hydroxide ion [cytosol] + 5,6,7,8-Tetrahydrofolate [extracellular] <-> hydroxide ion [extracellular] + 5,6,7,8-Tetrahydrofolate [cytosol]
   Genes: ND

23. 5,6,7,8-Tetrahydrofolate transport (TCM1290)
   5,6,7,8-Tetrahydrofolate [cytosol] <-> 5,6,7,8-Tetrahydrofolate [mitochondria]
   Genes: ND

24. Bacterial ubiquinone transport (cytosol/mitochondria) (TCM5037)
   Ubiquinone-8 [cytosol] <-> Ubiquinone-8 [mitochondria]
   Genes: TBD

25. cellobiose transport (TCE5038)
   Cellobiose [cytosol] <-> Cellobiose [extracellular]
   Genes: ND

26. dafachronic acid transport (TCE5040)
   delta 4 dafachronic acid [extracellular] <-> delta 4 dafachronic acid [cytosol]
   Genes: ND

27. dafachronic acid transport (cytosol/mitochondria) (TCM5040)
   delta 4 dafachronic acid [cytosol] <-> delta 4 dafachronic acid [mitochondria]
   Genes: ND

28. Lactose transport via proton symport (TCE5041)
   Lactose [extracellular] <-> Lactose [cytosol]
   Genes: ND

29. glucuronic acid transport (TCE5042)
   D-Glucuronate [extracellular] <-> D-Glucuronate [cytosol]
   Genes: ND

30. glucaric acid transport (TCE5043)
   D-Glucarate [extracellular] <-> D-Glucarate [cytosol]
   Genes: ND

31. glycolate transport via proton symport, reversible (TCE5045)
   Glycolate [extracellular] <-> Glycolate [cytosol]
   Genes: ND

32. trimethylamine transport (TCE5046)
   trimethylamine [extracellular] <-> trimethylamine [cytosol]
   Genes: ND

33. atp transport into mitochondria (TCM5047)
   ATP [cytosol] + Phosphate [mitochondria] -> Phosphate [cytosol] + ATP [mitochondria]
   Genes: ND

34. methylglyoxal transport (TCM5060)
   Methylglyoxal [cytosol] -> Methylglyoxal [mitochondria]
   Genes: TBD

35. iron transport (cytosol/mitochondria) (TCM5061)
   Fe3+ [cytosol] <-> Fe3+ [mitochondria]
   Genes: ND

36. D-3-Amino-isobutanoate transport (cytosol/mitochondria) (TCM5062)
   D-3-Amino-isobutanoate [cytosol] <-> D-3-Amino-isobutanoate [mitochondria]
   Genes: ND

37. propanediol transport (TCE5063)
   Propylene glycol [extracellular] <-> Propylene glycol [cytosol]
   Genes: ND

38. Trimethyl lysine transport to mitochondria (TCM5064)
   N6,N6,N6-Trimethyl-L-lysine [cytosol] <-> N6,N6,N6-Trimethyl-L-lysine [mitochondria]
   Genes: TBD

39. 3-hydroxy trimethyl lysine transport from mitochondria (TCM5065)
   3-Hydroxy-N6,N6,N6-trimethyl-L-lysine [cytosol] <-> 3-Hydroxy-N6,N6,N6-trimethyl-L-lysine [mitochondria]
   Genes: TBD

40. selenite transport (TCE5066)
   Selenite [cytosol] <-> Selenite [extracellular]
   Genes: TBD

41. L-sulfolactate transport (TCM5067)
   L-sulfolactate [cytosol] <-> L-sulfolactate [mitochondria]
   Genes: ND

42. L-sulfolactate transport (cytosol to extracellular) (TCE5504)
   L-sulfolactate [cytosol] -> L-sulfolactate [extracellular]
   Genes: ND

43. Selenocysteine transport (TCE5069)
   Selenocysteine [cytosol] <-> Selenocysteine [extracellular]
   Genes: ND

44. FMN transport into cytoplasm (TCE5070)
   FMN [extracellular] -> FMN [cytosol]
   Genes: ND

45. L-allo-threonine transport (TCE5071)
   L-Allo-threonine [cytosol] <-> L-Allo-threonine [extracellular]
   Genes: ND

46. Selenomethionine transport (TCE5072)
   Selenomethionine [extracellular] -> Selenomethionine [cytosol]
   Genes: ND

47. 1-Acyl-sn-glycero-3-phosphoglycerol transport (TCE5073)
   1-Acyl-sn-glycero-3-phosphoglycerol [extracellular] -> 1-Acyl-sn-glycero-3-phosphoglycerol [cytosol]
   Genes: ND

48. 1-Acyl-sn-glycero-3-phosphoserine transport (TCE5074)
   1-Acyl-sn-glycero-3-phosphoserine [extracellular] -> 1-Acyl-sn-glycero-3-phosphoserine [cytosol]
   Genes: ND

49. Bacterial ubiquinone uptake (TCE5079)
   Ubiquinone-8 [cytosol] <-> Ubiquinone-8 [extracellular]
   Genes: TBD

50. N-acetylglucosamine uptake (TCE5080)
   N-Acetyl-D-glucosamine [cytosol] <-> N-Acetyl-D-glucosamine [extracellular]
   Genes: TBD

51. proton transport (TCE5505)
   H+ [cytosol] <-> H+ [extracellular]

52. Trehalose transport (TCE5082)
   Trehalose [cytosol] <-> Trehalose [extracellular]
   Genes: TBD

53. xanthurenate transport (TCE5083)
   Xanthurenic acid [cytosol] <-> Xanthurenic acid [extracellular]
   Genes: ND

54. folate transport (TCE5084)
   Folate [cytosol] <-> Folate [extracellular]
   Genes: folt-1

55. glucose transport (TCE5085)
   D-Glucose [cytosol] <-> D-Glucose [extracellular]
   Genes: fdgt-1

56. Indole-3-acetate transport (TCE7728)
   Indole-3-acetate [cytosol] <-> Indole-3-acetate [extracellular]
   Genes: ND

57. Stachyose transport (TCE9072)
   Stachyose [cytosol] <-> Stachyose [extracellular]
   Genes: ND

58. Methylhistamine transport (TCE7666)
   N-Methylhistamine [cytosol] <-> N-Methylhistamine [extracellular]
   Genes: ND

59. 5-Hydroxyindoleacetate transport (TCE7572)
   5-Hydroxyindoleacetate [cytosol] <-> 5-Hydroxyindoleacetate [extracellular]
   Genes: ND

60. testosterone transport (TCE6001)
   Testosterone [cytosol] <-> Testosterone [extracellular]
   Genes: ND

61. N-acetylgalactosamine transport (TCE6002)
   N-Acetyl-D-galactosamine [cytosol] <-> N-Acetyl-D-galactosamine [extracellular]
   Genes: ND

62. L-Histidine transport (TCE1189)
   L-Histidine [extracellular] <-> L-Histidine [cytosol]
   Genes: ND

63. L-Histidine transport (TCM1054)
   L-Histidine [mitochondria] <-> L-Histidine [cytosol]
   Genes: ND

64. Phosphate transport (TCE1182)
   Phosphate [extracellular] <-> Phosphate [cytosol]
   Genes: ND

65. Fumarate transport (TCE1186)
   Fumarate [extracellular] <-> Fumarate [cytosol]
   Genes: ND

66. Thiosulfate and Fumarate transport (TCM0118)
   Fumarate [cytosol] + Thiosulfate [mitochondria] <-> Fumarate [mitochondria] + Thiosulfate [cytosol]
   Genes: ND

67. Thiosulfate and L-Malate transport (TCM0212)
   L-Malate [cytosol] + Thiosulfate [mitochondria] <-> L-Malate [mitochondria] + Thiosulfate [cytosol]
   Genes: ND

68. Thiosulfate and Sodium transport (TCE0673)
   3 Sodium [extracellular] + Thiosulfate [extracellular] <-> 3 Sodium [cytosol] + Thiosulfate [cytosol]
   Genes: ND

69. Sulfite and L-Malate transport (TCM0217)
   L-Malate [cytosol] + Sulfite [mitochondria] <-> L-Malate [mitochondria] + Sulfite [cytosol]
   Genes: ND

70. Sulfite and Fumarate transport (TCM0139)
   Fumarate [cytosol] + Sulfite [mitochondria] <-> Fumarate [mitochondria] + Sulfite [cytosol]
   Genes: ND

71. Phosphate and Fumarate transport (TCM0207)
   Fumarate [cytosol] + Phosphate [mitochondria] <-> Fumarate [mitochondria] + Phosphate [cytosol]
   Genes: ND

72. Fumarate and Sulfate transport (TCM0181)
   Fumarate [cytosol] + Sulfate [mitochondria] <-> Fumarate [mitochondria] + Sulfate [cytosol]
   Genes: ND

73. Sodium and Sulfate transport (TCE0486)
   2 Sodium [extracellular] + Sulfate [extracellular] <-> 2 Sodium [cytosol] + Sulfate [cytosol]
   Genes: ND

74. L-Malate and Sulfate transport (TCM0201)
   L-Malate [cytosol] + Sulfate [mitochondria] <-> L-Malate [mitochondria] + Sulfate [cytosol]
   Genes: ND

75. Sodium and Sulfate transport (TCE0622)
   3 Sodium [extracellular] + Sulfate [extracellular] <-> 3 Sodium [cytosol] + Sulfate [cytosol]
   Genes: ND

76. Phosphate and L-Malate transport (TCM1282)
   L-Malate [cytosol] + Phosphate [mitochondria] <-> L-Malate [mitochondria] + Phosphate [cytosol]
   Genes: ND

77. L-Malate and Citrate transport (TCM1285)
   Citrate [cytosol] + L-Malate [mitochondria] <-> Citrate [mitochondria] + L-Malate [cytosol]
   Genes: ND

78. L-Malate transport (TCE1161)
   L-Malate [extracellular] <-> L-Malate [cytosol]
   Genes: ND

79. Succinate and L-Malate transport (TCM1045)
   L-Malate [cytosol] + Succinate [mitochondria] <-> L-Malate [mitochondria] + Succinate [cytosol]
   Genes: ND

80. Succinate transport (TCE1159)
   Succinate [extracellular] <-> Succinate [cytosol]
   Genes: ND

81. Succinate and Fumarate transport (TCM1043)
   Fumarate [mitochondria] + Succinate [cytosol] -> Fumarate [cytosol] + Succinate [mitochondria]
   Genes: ND

82. Mixed transport (TCM1071)
   Flavin adenine dinucleotide reduced [mitochondria] + Fumarate [cytosol] -> Flavin adenine dinucleotide oxidized [mitochondria] + Succinate [cytosol]
   Genes: ND

83. Succinate and Phosphate transport (TCM0104)
   Phosphate [mitochondria] + Succinate [cytosol] <-> Phosphate [cytosol] + Succinate [mitochondria]
   Genes: ND

84. 2-Oxoglutarate and L-Malate transport (TCM0109)
   2-Oxoglutarate [mitochondria] + L-Malate [cytosol] <-> 2-Oxoglutarate [cytosol] + L-Malate [mitochondria]
   Genes: ND

85. 2-oxoadipate shuttle (cytosol/mitochondria) (TCM5510)
   2-Oxoadipate [cytosol] + 2-Oxoglutarate [mitochondria] <-> 2-Oxoadipate [mitochondria] + 2-Oxoglutarate [cytosol]
   Genes: ND

86. 2-Oxoglutarate transport (TCE1121)
   2-Oxoglutarate [extracellular] <-> 2-Oxoglutarate [cytosol]
   Genes: ND

87. 2-Oxoadipate transport (TCM1073)
   2-Oxoadipate [mitochondria] -> 2-Oxoadipate [cytosol]
   Genes: ND

88. Phosphoenolpyruvate and Citrate transport (TCM1277)
   Citrate [cytosol] + Phosphoenolpyruvate [mitochondria] <-> Citrate [mitochondria] + Phosphoenolpyruvate [cytosol]
   Genes: ND

89. Isocitrate and Citrate transport (TCM1047)
   Citrate [cytosol] + Isocitrate [mitochondria] <-> Citrate [mitochondria] + Isocitrate [cytosol]
   Genes: ND

90. L-Lysine transport (TCE1184)
   L-Lysine [extracellular] <-> L-Lysine [cytosol]
   Genes: ND

91. L-Lysine transport (TCM0089)
   L-Lysine [cytosol] <-> L-Lysine [mitochondria]
   Genes: ND

92. Xanthine transport (TCE1185)
   Xanthine [extracellular] <-> Xanthine [cytosol]
   Genes: ND

93. dATP and ADP transport (TCM0214)
   ADP [mitochondria] + dATP [cytosol] -> ADP [cytosol] + dATP [mitochondria]
   Genes: ND

94. dATP and ATP transport (TCM0216)
   ATP [mitochondria] + dATP [cytosol] -> ATP [cytosol] + dATP [mitochondria]
   Genes: ND

95. Octanoyl-CoA (n-C8:0CoA) transport (TCM0210)
   Octanoyl-CoA (n-C8:0CoA) [cytosol] -> Octanoyl-CoA (n-C8:0CoA) [mitochondria]
   Genes: ND

96. CDP diacylglycerol  transport (TCM0195)
   CDP diacylglycerol [cytosol] <-> CDP diacylglycerol [mitochondria]
   Genes: ND

97. beta-Alanine transport (TCM0192)
   beta-Alanine [cytosol] <-> beta-Alanine [mitochondria]
   Genes: ND

98. octadecanoate (n-C18:0) transport (TCE0360)
   octadecanoate (n-C18:0) [extracellular] <-> octadecanoate (n-C18:0) [cytosol]
   Genes: ND

99. Urea transport (TCE0440)
   Urea [extracellular] <-> Urea [cytosol]
   Genes: ND

100. Deoxyinosine transport (TCE0441)
   Deoxyinosine [extracellular] <-> Deoxyinosine [cytosol]
   Genes: ND

101. D-Fructose transport (TCE0648)
   D-Fructose [extracellular] <-> D-Fructose [cytosol]
   Genes: ND

102. Androsterone transport (TCE0447)
   Androsterone [extracellular] <-> Androsterone [cytosol]
   Genes: ND

103. L-Isoleucine transport (TCE0382)
   L-Isoleucine [extracellular] <-> L-Isoleucine [cytosol]
   Genes: ND

104. L-Isoleucine transport (TCM0132)
   L-Isoleucine [cytosol] <-> L-Isoleucine [mitochondria]
   Genes: ND

105. L-Valine transport (TCE0508)
   L-Valine [extracellular] <-> L-Valine [cytosol]
   Genes: ND

106. L-Valine transport (TCM0135)
   L-Valine [cytosol] <-> L-Valine [mitochondria]
   Genes: ND

107. Fe2+ transport (TCE0504)
   Fe2+ [extracellular] -> Fe2+ [cytosol]
   Genes: ND

108. Fe2+ transport (TCM0169)
   Fe2+ [cytosol] -> Fe2+ [mitochondria]
   Genes: ND

109. Hydrogen cyanide transport (TCE0507)
   Hydrogen cyanide [extracellular] <-> Hydrogen cyanide [cytosol]
   Genes: ND

110. Hydrogen cyanide transport (TCM0059)
   Hydrogen cyanide [cytosol] <-> Hydrogen cyanide [mitochondria]
   Genes: ND

111. L-Glutamate transport (TCE1164)
   L-Glutamate [extracellular] <-> L-Glutamate [cytosol]
   Genes: ND

112. L-Glutamate transport (TCM1284)
   L-Glutamate [cytosol] <-> L-Glutamate [mitochondria]
   Genes: ND

113. Xanthosine transport (TCE1165)
   Xanthosine [extracellular] -> Xanthosine [cytosol]
   Genes: ND

114. Putrescine transport (TCE1168)
   Putrescine [extracellular] -> Putrescine [cytosol]
   Genes: ND

115. (R)-Pantothenate transport (TCE1169)
   (R)-Pantothenate [extracellular] <-> (R)-Pantothenate [cytosol]
   Genes: ND

116. Formate transport (TCM0064)
   Formate [mitochondria] <-> Formate [cytosol]
   Genes: ND

117. Formate transport (TCE1202)
   Formate [extracellular] <-> Formate [cytosol]
   Genes: ND

118. Pyridoxal 5'-phosphate transport (TCM0062)
   Pyridoxal 5'-phosphate [cytosol] <-> Pyridoxal 5'-phosphate [mitochondria]
   Genes: ND

119. Aminoacetone transport (TCM0144)
   Aminoacetone [mitochondria] -> Aminoacetone [cytosol]
   Genes: ND

120. dGTP and ATP transport (TCM0143)
   ATP [mitochondria] + dGTP [cytosol] -> ATP [cytosol] + dGTP [mitochondria]
   Genes: ND

121. 10-Formyltetrahydrofolate transport (TCM0069)
   10-Formyltetrahydrofolate [cytosol] <-> 10-Formyltetrahydrofolate [mitochondria]
   Genes: ND

122. Glycine betaine and Sodium transport (TCE0752)
   Glycine betaine [extracellular] + 2 Sodium [extracellular] <-> Glycine betaine [cytosol] + 2 Sodium [cytosol]
   Genes: ND

123. Glycine betaine transport (TCM0106)
   Glycine betaine [mitochondria] <-> Glycine betaine [cytosol]
   Genes: ND

124. Choline transport (TCE0757)
   Choline [extracellular] <-> Choline [cytosol]
   Genes: ND

125. Choline transport (TCM0196)
   Choline [cytosol] <-> Choline [mitochondria]
   Genes: ND

126. L-Phenylalanine transport (TCE0758)
   L-Phenylalanine [extracellular] <-> L-Phenylalanine [cytosol]
   Genes: ND

127. L-Phenylalanine transport (TCM1075)
   L-Phenylalanine [mitochondria] <-> L-Phenylalanine [cytosol]
   Genes: ND

128. Guanine transport (TCE0619)
   Guanine [extracellular] <-> Guanine [cytosol]
   Genes: ND

129. Guanine transport (TCM1076)
   Guanine [cytosol] <-> Guanine [mitochondria]
   Genes: ND

130. D-3-Amino-isobutanoate transport (TCE0618)
   D-3-Amino-isobutanoate [cytosol] -> D-3-Amino-isobutanoate [extracellular]
   Genes: ND

131. Dehydroascorbate transport (TCE0591)
   Dehydroascorbate [extracellular] <-> Dehydroascorbate [cytosol]
   Genes: ND

132. Methanol transport (TCE0597)
   Methanol [extracellular] <-> Methanol [cytosol]
   Genes: ND

133. 5alpha-Dihydrotestosterone transport (TCE0612)
   5alpha-Dihydrotestosterone [extracellular] <-> 5alpha-Dihydrotestosterone [cytosol]
   Genes: ND

134. 7-alpha,25-Dihydroxycholesterol transport (TCE0615)
   7-alpha,25-Dihydroxycholesterol [cytosol] <-> 7-alpha,25-Dihydroxycholesterol [extracellular]
   Genes: ND

135. Sphinganine 1-phosphate transport (TCE0614)
   Sphinganine 1-phosphate [cytosol] <-> Sphinganine 1-phosphate [extracellular]
   Genes: ND

136. Ethanol transport (TCE1300)
   Ethanol [extracellular] <-> Ethanol [cytosol]
   Genes: ND

137. Ethanol transport (TCM1048)
   Ethanol [cytosol] <-> Ethanol [mitochondria]
   Genes: ND

138. O2 transport (TCE1301)
   O2 [extracellular] <-> O2 [cytosol]
   Genes: ND

139. Acetaldehyde transport (TCE1302)
   Acetaldehyde [extracellular] <-> Acetaldehyde [cytosol]
   Genes: ND

140. Acetaldehyde transport (TCM0073)
   Acetaldehyde [mitochondria] <-> Acetaldehyde [cytosol]
   Genes: ND

141. L-Proline transport (TCE1303)
   L-Proline [extracellular] <-> L-Proline [cytosol]
   Genes: ND

142. L-Proline transport (TCM1291)
   L-Proline [cytosol] <-> L-Proline [mitochondria]
   Genes: ND

143. L-Lactate transport (TCE1304)
   L-Lactate [extracellular] <-> L-Lactate [cytosol]
   Genes: ND

144. L-Lactate transport (TCM0093)
   L-Lactate [cytosol] <-> L-Lactate [mitochondria]
   Genes: ND

145. Xylitol transport (TCE1305)
   Xylitol [extracellular] <-> Xylitol [cytosol]
   Genes: ND

146. Glycine transport (TCE1306)
   Glycine [extracellular] <-> Glycine [cytosol]
   Genes: ND

147. Glycine transport (TCM0145)
   Glycine [cytosol] <-> Glycine [mitochondria]
   Genes: ND

148. L-Carnitine transport (TCE1307)
   L-Carnitine [extracellular] <-> L-Carnitine [cytosol]
   Genes: ND

149. Glycerol transport (TCE1308)
   Glycerol [cytosol] <-> Glycerol [extracellular]
   Genes: ND

150. Pyridoxamine 5'-phosphate transport (TCM0090)
   Pyridoxamine 5'-phosphate [cytosol] <-> Pyridoxamine 5'-phosphate [mitochondria]
   Genes: ND

151. dGTP and ADP transport (TCM0096)
   ADP [mitochondria] + dGTP [cytosol] -> ADP [cytosol] + dGTP [mitochondria]
   Genes: ND

152. Hydrogen peroxide transport (TCM0095)
   Hydrogen peroxide [cytosol] <-> Hydrogen peroxide [mitochondria]
   Genes: ND

153. Nicotinate transport (TCE0687)
   Nicotinate [extracellular] -> Nicotinate [cytosol]
   Genes: ND

154. Ammonium transport (TCE0484)
   Ammonium [cytosol] <-> Ammonium [extracellular]
   Genes: ND

155. Hexadecanoate (n-C16:0) transport (TCE0329)
   Hexadecanoate (n-C16:0) [extracellular] <-> Hexadecanoate (n-C16:0) [cytosol]
   Genes: ND

156. Deoxycytidine transport (TCE0482)
   Deoxycytidine [extracellular] <-> Deoxycytidine [cytosol]
   Genes: ND

157. 7,8-Dihydrofolate transport (TCM1281)
   7,8-Dihydrofolate [cytosol] <-> 7,8-Dihydrofolate [mitochondria]
   Genes: ND

158. Riboflavin transport (TCE0433)
   ATP [cytosol] + H2O [cytosol] + Riboflavin [extracellular] -> ADP [cytosol] + H+ [cytosol] + Phosphate [cytosol] + Riboflavin [cytosol]
   Genes: ND

159. CO2 transport (TCM1287)
   CO2 [cytosol] <-> CO2 [mitochondria]
   Genes: ND

160. Hydroxymethylglutaryl-CoA transport (TCM1289)
   Hydroxymethylglutaryl-CoA [cytosol] <-> Hydroxymethylglutaryl-CoA [mitochondria]
   Genes: ND

161. L-Glutamine transport (TCE1122)
   L-Glutamine [extracellular] <-> L-Glutamine [cytosol]
   Genes: ND

162. L-Glutamine transport (TCM0141)
   L-Glutamine [cytosol] -> L-Glutamine [mitochondria]
   Genes: ND

163. D-Sorbitol transport (TCE1124)
   D-Sorbitol [extracellular] <-> D-Sorbitol [cytosol]
   Genes: ND

164. Sulfate transport (TCE1127)
   Sulfate [extracellular] -> Sulfate [cytosol]
   Genes: ND

165. Pyridoxine transport (TCE0430)
   Pyridoxine [extracellular] <-> Pyridoxine [cytosol]
   Genes: ND

166. L-Carnitine transport (TCM1283)
   L-Carnitine [mitochondria] -> L-Carnitine [cytosol]
   Genes: ND

167. Cys-Gly transport (TCE0558)
   Cys-Gly [extracellular] -> Cys-Gly [cytosol]
   Genes: ND

168. glycocholate transport (TCE0559)
   glycocholate [extracellular] <-> glycocholate [cytosol]
   Genes: ND

169. L-erythro-4-Hydroxyglutamate transport (TCM1055)
   L-erythro-4-Hydroxyglutamate [cytosol] <-> L-erythro-4-Hydroxyglutamate [mitochondria]
   Genes: ND

170. L-Methionine transport (TCM1058)
   L-Methionine [mitochondria] <-> L-Methionine [cytosol]
   Genes: ND

171. L-Methionine transport (TCE0718)
   L-Methionine [extracellular] <-> L-Methionine [cytosol]
   Genes: ND

172. 5-Phospho-alpha-D-ribose 1-diphosphate transport (TCM1059)
   5-Phospho-alpha-D-ribose 1-diphosphate [cytosol] <-> 5-Phospho-alpha-D-ribose 1-diphosphate [mitochondria]
   Genes: ND

173. Glycerol 3-phosphate transport (TCM1288)
   Glycerol 3-phosphate [cytosol] -> Glycerol 3-phosphate [mitochondria]
   Genes: ND

174. dUTP and ADP transport (TCM0115)
   ADP [mitochondria] + dUTP [cytosol] -> ADP [cytosol] + dUTP [mitochondria]
   Genes: ND

175. Glycerol transport (TCM0113)
   Glycerol [cytosol] <-> Glycerol [mitochondria]
   Genes: ND

176. ADP and ATP transport (TCM0111)
   ADP [cytosol] + ATP [mitochondria] -> ADP [mitochondria] + ATP [cytosol]
   Genes: ND

177. 3alpha,7alpha,12alpha-Trihydroxy-5beta-cholestane transport (TCM0119)
   3alpha,7alpha,12alpha-Trihydroxy-5beta-cholestane [cytosol] <-> 3alpha,7alpha,12alpha-Trihydroxy-5beta-cholestane [mitochondria]
   Genes: ND

178. Retinoate transport (TCE0723)
   Retinoate [cytosol] <-> Retinoate [extracellular]
   Genes: ND

179. Urate transport (TCE0726)
   Urate [cytosol] -> Urate [extracellular]
   Genes: ND

180. Ornithine transport (TCM1274)
   Ornithine [mitochondria] <-> Ornithine [cytosol]
   Genes: ND

181. Ornithine transport (TCE1197)
   Ornithine [extracellular] <-> Ornithine [cytosol]
   Genes: ND

182. O2 transport (TCM1275)
   O2 [cytosol] <-> O2 [mitochondria]
   Genes: ND

183. H2O transport (TCM1276)
   H2O [cytosol] <-> H2O [mitochondria]
   Genes: ND

184. O-Acetylcarnitine transport (TCM1278)
   O-Acetylcarnitine [cytosol] -> O-Acetylcarnitine [mitochondria]
   Genes: ND

185. D-Glucosamine transport (TCE0368)
   D-Glucosamine [extracellular] <-> D-Glucosamine [cytosol]
   Genes: ND

186. 3',5'-Cyclic GMP transport (TCE0603)
   3',5'-Cyclic GMP [cytosol] + ATP [cytosol] + H2O [cytosol] -> 3',5'-Cyclic GMP [extracellular] + ADP [cytosol] + H+ [cytosol] + Phosphate [cytosol]
   Genes: ND

187. FMN and Flavin adenine dinucleotide oxidized transport (TCM1080)
   Flavin adenine dinucleotide oxidized [cytosol] + FMN [mitochondria] -> Flavin adenine dinucleotide oxidized [mitochondria] + FMN [cytosol]
   Genes: ND

188. Prostaglandin E2 transport (TCE0474)
   Prostaglandin E2 [extracellular] <-> Prostaglandin E2 [cytosol]
   Genes: ND

189. Hydrogen peroxide transport (TCE0379)
   Hydrogen peroxide [extracellular] <-> Hydrogen peroxide [cytosol]
   Genes: ND

190. linoleic acid (all cis C18:2) n-6 transport (TCE0376)
   linoleic acid (all cis C18:2) n-6 [extracellular] <-> linoleic acid (all cis C18:2) n-6 [cytosol]
   Genes: ND

191. Retinol transport (TCE0374)
   Retinol [extracellular] -> Retinol [cytosol]
   Genes: ND

192. 3-mercaptolactate-cysteine disulfide transport (TCE0370)
   3-mercaptolactate-cysteine disulfide [cytosol] -> 3-mercaptolactate-cysteine disulfide [extracellular]
   Genes: ND

193. Thymine transport (TCE0518)
   Thymine [extracellular] <-> Thymine [cytosol]
   Genes: ND

194. Phosphatidylethanolamine (bacteria) transport (TCE0513)
   ATP [cytosol] + H2O [cytosol] + Phosphatidylethanolamine (bacteria) [extracellular] -> ADP [cytosol] + H+ [cytosol] + Phosphatidylethanolamine (bacteria) [cytosol] + Phosphate [cytosol]
   Genes: ND

195. Phosphatidylethanolamine (bacteria) transport (TCM0078)
   Phosphatidylethanolamine (bacteria) [cytosol] <-> Phosphatidylethanolamine (bacteria) [mitochondria]
   Genes: ND

196. Phosphatidylethanolamine transport (TCE2000)
   ATP [cytosol] + H2O [cytosol] + Phosphatidylethanolamine [extracellular] -> ADP [cytosol] + H+ [cytosol] + Phosphatidylethanolamine [cytosol] + Phosphate [cytosol]
   Genes: ND

197. Phosphatidylethanolamine transport (TCM2004)
   Phosphatidylethanolamine [cytosol] <-> Phosphatidylethanolamine [mitochondria]
   Genes: ND

198. Uracil transport (TCE0514)
   Uracil [extracellular] <-> Uracil [cytosol]
   Genes: ND

199. Peptide transport (TCE1150)
   Peptide [extracellular] -> Peptide [cytosol]
   Genes: ND

200. Random peptide (special aminoacid carrier) transport (TCE2001)
   Random peptide (special aminoacid carrier) [extracellular] -> Random peptide (special aminoacid carrier) [cytosol]
   Genes: ND

201. Citrate transport (TCE1154)
   Citrate [extracellular] <-> Citrate [cytosol]
   Genes: ND

202. dTTP transport (TCE1157)
   dTTP [extracellular] <-> dTTP [cytosol]
   Genes: ND

203. dTTP and ADP transport (TCM0092)
   ADP [mitochondria] + dTTP [cytosol] -> ADP [cytosol] + dTTP [mitochondria]
   Genes: ND

204. dTTP and dGDP transport (TCM0116)
   dGDP [mitochondria] + dTTP [cytosol] -> dGDP [cytosol] + dTTP [mitochondria]
   Genes: ND

205. dGDP and dADP transport (TCM0066)
   dADP [mitochondria] + dGDP [cytosol] -> dADP [cytosol] + dGDP [mitochondria]
   Genes: ND

206. dADP and ADP transport (TCM0215)
   ADP [mitochondria] + dADP [cytosol] -> ADP [cytosol] + dADP [mitochondria]
   Genes: ND

207. dADP and dCTP transport (TCM0198)
   dADP [mitochondria] + dCTP [cytosol] -> dADP [cytosol] + dCTP [mitochondria]
   Genes: ND

208. dTDP and dADP transport (TCM0081)
   dADP [cytosol] + dTDP [mitochondria] -> dADP [mitochondria] + dTDP [cytosol]
   Genes: ND

209. dTDP and ATP transport (TCM0148)
   ATP [mitochondria] + dTDP [cytosol] -> ATP [cytosol] + dTDP [mitochondria]
   Genes: ND

210. dTDP and dATP transport (TCM0219)
   dATP [cytosol] + dTDP [mitochondria] -> dATP [mitochondria] + dTDP [cytosol]
   Genes: ND

211. dTDP and dADP transport (TCM0206)
   dADP [mitochondria] + dTDP [cytosol] -> dADP [cytosol] + dTDP [mitochondria]
   Genes: ND

212. dADP and dCDP transport (TCM0222)
   dADP [cytosol] + dCDP [mitochondria] -> dADP [mitochondria] + dCDP [cytosol]
   Genes: ND

213. ATP and dCDP transport (TCM0091)
   ATP [mitochondria] + dCDP [cytosol] -> ATP [cytosol] + dCDP [mitochondria]
   Genes: ND

214. dGDP and dCDP transport (TCM0099)
   dCDP [mitochondria] + dGDP [cytosol] -> dCDP [cytosol] + dGDP [mitochondria]
   Genes: ND

215. dUDP and dCDP transport (TCM0110)
   dCDP [cytosol] + dUDP [mitochondria] -> dCDP [mitochondria] + dUDP [cytosol]
   Genes: ND

216. dTDP and dUDP transport (TCM0156)
   dTDP [mitochondria] + dUDP [cytosol] -> dTDP [cytosol] + dUDP [mitochondria]
   Genes: ND

217. dTDP and dUDP transport (TCM0208)
   dTDP [cytosol] + dUDP [mitochondria] -> dTDP [mitochondria] + dUDP [cytosol]
   Genes: ND

218. dUDP and dCDP transport (TCM0125)
   dCDP [mitochondria] + dUDP [cytosol] -> dCDP [cytosol] + dUDP [mitochondria]
   Genes: ND

219. dTDP and dCDP transport (TCM0128)
   dCDP [cytosol] + dTDP [mitochondria] -> dCDP [mitochondria] + dTDP [cytosol]
   Genes: ND

220. dTDP and ADP transport (TCM0088)
   ADP [mitochondria] + dTDP [cytosol] -> ADP [cytosol] + dTDP [mitochondria]
   Genes: ND

221. dTDP and dUTP transport (TCM0082)
   dTDP [mitochondria] + dUTP [cytosol] -> dTDP [cytosol] + dUTP [mitochondria]
   Genes: ND

222. dTDP and dCDP transport (TCM0163)
   dCDP [mitochondria] + dTDP [cytosol] -> dCDP [cytosol] + dTDP [mitochondria]
   Genes: ND

223. dADP and dCDP transport (TCM0121)
   dADP [mitochondria] + dCDP [cytosol] -> dADP [cytosol] + dCDP [mitochondria]
   Genes: ND

224. dGDP and dADP transport (TCM0171)
   dADP [cytosol] + dGDP [mitochondria] -> dADP [mitochondria] + dGDP [cytosol]
   Genes: ND

225. dGDP and ATP transport (TCM0140)
   ATP [mitochondria] + dGDP [cytosol] -> ATP [cytosol] + dGDP [mitochondria]
   Genes: ND